# SMPX
Organism: Homo sapiens
Identifier: Q9UHP9
Protein name: Small muscular protein

Regulation collected from pathway and interaction resources:
- Signalling regulators without a cited paper, each activates SMPX: AKT1, AURKC, BTK, BUB1, CAMKK1, CHEK2, CLK2, DYRK2, GSK3B, MAPKAPK5, NEK2, NEK3, PRKCD, PTK6, STK17A, STK3, TBK1 [Wang]
- AR (Androgen receptor) regulates transcription of SMPX [HTRIdb; PMID 20610535]

Intercellular roles and location: intracellular, intracellular intercellular related